7a-Hydroxy-O-carbamoyl-deacetylcephalosporin C
KEGG compound C06569

Properties:
  Formula: C15H20N4O9S
  Exact mass: 432.0951
  Mol weight: 432.41

Reactions:
  O-Carbamoyl-deacetylcephalosporin C + 2-Oxoglutarate + Oxygen <=> 7a-Hydroxy-O-carbamoyl-deacetylcephalosporin C + Succinate + CO2 (R05302)
  Cephamycin C + S-Adenosyl-L-homocysteine <=> 7a-Hydroxy-O-carbamoyl-deacetylcephalosporin C + S-Adenosyl-L-methionine (R05303)

Pathways:
  Penicillin and cephalosporin biosynthesis (map00311)
  Metabolic pathways (map01100)
  Biosynthesis of secondary metabolites (map01110)

Modules:
  Cephamycin C biosynthesis, aminoadipate + cycteine + valine => cephamycin C (M00673)

Cross-references:
  PubChem: 8798
  ChEBI: 2286
  J-GLOBAL: J2.762.444H
